Glutamate receptor, ionotropic, AMPA 2 (gene GRIA2, UniProt Q0III4, BMDBP02550)

Organism: Bos taurus
Type: enzyme
General function: Amino acid transport and metabolism

Associated metabolites:
D-Glutamic acid